Kinetic measurements of one enzymatic reaction
Homo sapiens:
  forward direction; rate law Michaelis-Menten; recombinant; Vmax 5.833e-16 mol/s, Km(Ochratoxin A) 4e-07 M

Reaction: Ochratoxin A <-> Ochratoxin A (SABIO-RK)